PTX3: innate immunity interactions
Curated in InnateDB. Organism: Homo sapiens.

- Complex of 4 interactors (physical association). solid phase assay, PMID 9407058
- FGF2 interacts with PTX3 (physical association). solid phase assay, PMID 20363749
- FGF2 physically interacts with PTX3 (physical interaction). competition binding, PMID 16020751; solid phase assay, PMID 16769728
- PTX3 interacts with CFH (physical association). surface plasmon resonance, PMID 19050261; solid phase assay, PMID 19050261
- PTX3 interacts with FCN2 (physical association). solid phase assay, PMID 19632990
- PTX3 interacts with MBL2 (physical association). enzyme linked immunosorbent assay, PMID 21106539
- PTX3 interacts with PLG (physical association). enzyme linked immunosorbent assay, PMID 25964372; surface plasmon resonance, PMID 25964372
- PTX3 physically interacts with C1QA (physical interaction). solid phase assay, PMID 12645945
- PTX3 physically interacts with C1QB (physical interaction). solid phase assay, PMID 12645945
- PTX3 physically interacts with C1QC (physical interaction). solid phase assay, PMID 12645945
- PTX3 physically interacts with FCN1 (physical interaction). surface plasmon resonance, PMID 21490156
- PTX3 physically interacts with FCN2 (physical interaction). surface plasmon resonance, PMID 21490156
- PTX3 physically interacts with FCN3 (physical interaction). surface plasmon resonance, PMID 21490156
- PTX3 physically interacts with SELP (physical interaction). solid phase assay, epithelial cell, ovary cell line, PMID 20208538; surface plasmon resonance, PMID 20208538
- PTX3 physically interacts with Tnfaip6 (physical interaction). solid phase assay, PMID 21619930